EC 2.4.3.6: N-acetyllactosaminide alpha-2,3-sialyltransferase (BRENDA) (part 1 of 2)
KEGG pathways: Glycosphingolipid biosynthesis - lacto and neolacto series; Other types of O-glycan biosynthesis
MetaCyc pathways: ABH and Lewis epitopes biosynthesis from type 2 precursor disaccharide; biosynthesis of Lewis epitopes (H. pylori); complex N-linked glycan biosynthesis (vertebrates); neolacto-series glycosphingolipids biosynthesis; terminal O-glycans residues modification (via type 2 precursor disaccharide)

Sugiarto, G.; Lau, K.; Qu, J.; Li, Y.; Lim, S.; Mu, S.; Ames, J.B.; Fisher, A.J.; Chen, X. A sialyltransferase mutant with decreased donor hydrolysis and reduced sialidase activities for directly sialylating Lewisx (2012), ACS Chem. Biol., 7, 1232-1240 .
Organisms: Pasteurella multocida
Protein: Pm0188 (Q15KI8)
Substrates and products: CMP-N-acetyl-beta-neuraminate + 4-methylumbelliferyl beta-lactoside -> CMP + alpha-Neu5Ac-(2->3)-beta-D-Gal-(1->4)-beta-D-Glc; CMP-N-acetyl-beta-neuraminate + 4-methylumbelliferyl beta-Lewis x -> CMP + 4-methylumbelliferyl alpha-Neu5Ac-(2->3)-beta-D-Gal-(1->4)-[alpha-L-Fuc-(1->3)]-beta-D-GlcNAc; CMP-N-acetyl-beta-neuraminate + beta-D-Gal-(1->4)-[alpha-D-Fuc-(1->3)]-beta-D-GlcNAc-[protein] -> CMP + alpha-Neu5Ac-(2->3)-beta-D-Gal-(1->4)-[alpha-D-Fuc-(1->3)]-beta-D-GlcNAc-[protein] (i.e. Lewis x epitope)
KM: 0.3 mM for CMP-N-acetyl-beta-neuraminate (mutant enzyme M144D, using 4-methylumbelliferyl beta-lactoside as cosubstrate, in Tris-HCl buffer (200 mM, pH 8.5), at 37°C); 0.39 mM for CMP-N-acetyl-beta-neuraminate (wild type enzyme, using 4-methylumbelliferyl beta-Lewis x as cosubstrate, in Tris-HCl buffer (200 mM, pH 8.5), at 37°C); 0.4 mM for CMP-N-acetyl-beta-neuraminate (mutant enzyme M144H, using 4-methylumbelliferyl beta-Lewis x as cosubstrate, in Tris-HCl buffer (200 mM, pH 8.5), at 37°C); 0.44 mM for CMP-N-acetyl-beta-neuraminate (wild type enzyme, using 4-methylumbelliferyl beta-lactoside as cosubstrate, in Tris-HCl buffer (200 mM, pH 8.5), at 37°C); 0.79 mM for 4-methylumbelliferyl beta-lactoside (mutant enzyme M144H, in Tris-HCl buffer (200 mM, pH 8.5), at 37°C); 0.81 mM for CMP-N-acetyl-beta-neuraminate (mutant enzyme M144H, using 4-methylumbelliferyl beta-lactoside as cosubstrate, in Tris-HCl buffer (200 mM, pH 8.5), at 37°C); 1.4 mM for CMP-N-acetyl-beta-neuraminate (mutant enzyme D141A, in Tris-HCl buffer (200 mM, pH 8.5), at 37°C); 1.4 mM for 4-methylumbelliferyl beta-lactoside (wild type enzyme, in Tris-HCl buffer (200 mM, pH 8.5), at 37°C); 1.5 mM for CMP-N-acetyl-beta-neuraminate (wild type enzyme, in Tris-HCl buffer (200 mM, pH 8.5), at 37°C); 1.8 mM for CMP-N-acetyl-beta-neuraminate (mutant enzyme H311A, in Tris-HCl buffer (200 mM, pH 8.5), at 37°C); 2.1 mM for CMP-N-acetyl-beta-neuraminate (mutant enzyme M144D, using 4-methylumbelliferyl beta-Lewis x as cosubstrate, in Tris-HCl buffer (200 mM, pH 8.5), at 37°C); 7.3 mM for CMP-N-acetyl-beta-neuraminate (mutant enzyme M144D, in Tris-HCl buffer (200 mM, pH 8.5), at 37°C); 8.1 mM for 4-methylumbelliferyl beta-Lewis x (mutant enzyme M144H, in Tris-HCl buffer (200 mM, pH 8.5), at 37°C); 12 mM for 4-methylumbelliferyl beta-lactoside (mutant enzyme M144D, in Tris-HCl buffer (200 mM, pH 8.5), at 37°C); 13 mM for 4-methylumbelliferyl beta-Lewis x (mutant enzyme M144D, in Tris-HCl buffer (200 mM, pH 8.5), at 37°C); 13 mM for CMP-N-acetyl-beta-neuraminate (mutant enzyme M144H, in Tris-HCl buffer (200 mM, pH 8.5), at 37°C); 17 mM for 4-methylumbelliferyl beta-Lewis x (wild type enzyme, in Tris-HCl buffer (200 mM, pH 8.5), at 37°C)
kcat: 0.025 s-1 for CMP-N-acetyl-beta-neuraminate (mutant enzyme D141A, in Tris-HCl buffer (200 mM, pH 8.5), at 37°C); 0.55 s-1 for CMP-N-acetyl-beta-neuraminate (wild type enzyme, using 4-methylumbelliferyl beta-Lewis x as cosubstrate, in Tris-HCl buffer (200 mM, pH 8.5), at 37°C); 0.59 s-1 for CMP-N-acetyl-beta-neuraminate (mutant enzyme M144D, using 4-methylumbelliferyl beta-Lewis x as cosubstrate, in Tris-HCl buffer (200 mM, pH 8.5), at 37°C); 0.93 s-1 for CMP-N-acetyl-beta-neuraminate (mutant enzyme M144H, using 4-methylumbelliferyl beta-Lewis x as cosubstrate, in Tris-HCl buffer (200 mM, pH 8.5), at 37°C); 1.9 s-1 for CMP-N-acetyl-beta-neuraminate (mutant enzyme M144D, using 4-methylumbelliferyl beta-lactoside as cosubstrate, in Tris-HCl buffer (200 mM, pH 8.5), at 37°C); 2.1 s-1 for CMP-N-acetyl-beta-neuraminate (mutant enzyme H311A, in Tris-HCl buffer (200 mM, pH 8.5), at 37°C); 4 s-1 for 4-methylumbelliferyl beta-Lewis x (mutant enzyme M144D, in Tris-HCl buffer (200 mM, pH 8.5), at 37°C); 6.5 s-1 for CMP-N-acetyl-beta-neuraminate (mutant enzyme M144D, in Tris-HCl buffer (200 mM, pH 8.5), at 37°C); 6.7 s-1 for 4-methylumbelliferyl beta-Lewis x (wild type enzyme, in Tris-HCl buffer (200 mM, pH 8.5), at 37°C); 8.4 s-1 for 4-methylumbelliferyl beta-Lewis x (mutant enzyme M144H, in Tris-HCl buffer (200 mM, pH 8.5), at 37°C); 21 s-1 for 4-methylumbelliferyl beta-lactoside (mutant enzyme M144H, in Tris-HCl buffer (200 mM, pH 8.5), at 37°C); 21 s-1 for CMP-N-acetyl-beta-neuraminate (mutant enzyme M144H, using 4-methylumbelliferyl beta-lactoside as cosubstrate, in Tris-HCl buffer (200 mM, pH 8.5), at 37°C); 22 s-1 for 4-methylumbelliferyl beta-lactoside (mutant enzyme M144D, in Tris-HCl buffer (200 mM, pH 8.5), at 37°C); 27 s-1 for CMP-N-acetyl-beta-neuraminate (wild type enzyme, in Tris-HCl buffer (200 mM, pH 8.5), at 37°C); 32 s-1 for CMP-N-acetyl-beta-neuraminate (wild type enzyme, using 4-methylumbelliferyl beta-lactoside as cosubstrate, in Tris-HCl buffer (200 mM, pH 8.5), at 37°C); 47 s-1 for 4-methylumbelliferyl beta-lactoside (wild type enzyme, in Tris-HCl buffer (200 mM, pH 8.5), at 37°C); 71 s-1 for CMP-N-acetyl-beta-neuraminate (mutant enzyme M144H, in Tris-HCl buffer (200 mM, pH 8.5), at 37°C)
kcat/KM: 0.018 mM-1 s-1 for CMP-N-acetyl-beta-neuraminate (mutant enzyme D141A, in Tris-HCl buffer (200 mM, pH 8.5), at 37°C); 0.28 mM-1 s-1 for CMP-N-acetyl-beta-neuraminate (mutant enzyme M144D, using 4-methylumbelliferyl beta-Lewis x as cosubstrate, in Tris-HCl buffer (200 mM, pH 8.5), at 37°C); 0.32 mM-1 s-1 for 4-methylumbelliferyl beta-Lewis x (mutant enzyme M144D, in Tris-HCl buffer (200 mM, pH 8.5), at 37°C); 0.38 mM-1 s-1 for 4-methylumbelliferyl beta-Lewis x (wild type enzyme, in Tris-HCl buffer (200 mM, pH 8.5), at 37°C); 0.89 mM-1 s-1 for CMP-N-acetyl-beta-neuraminate (mutant enzyme M144D, in Tris-HCl buffer (200 mM, pH 8.5), at 37°C); 1 mM-1 s-1 for 4-methylumbelliferyl beta-Lewis x (mutant enzyme M144H, in Tris-HCl buffer (200 mM, pH 8.5), at 37°C); 1.1 mM-1 s-1 for CMP-N-acetyl-beta-neuraminate (mutant enzyme H311A, in Tris-HCl buffer (200 mM, pH 8.5), at 37°C); 1.4 mM-1 s-1 for CMP-N-acetyl-beta-neuraminate (wild type enzyme, using 4-methylumbelliferyl beta-Lewis x as cosubstrate, in Tris-HCl buffer (200 mM, pH 8.5), at 37°C); 1.9 mM-1 s-1 for 4-methylumbelliferyl beta-lactoside (mutant enzyme M144D, in Tris-HCl buffer (200 mM, pH 8.5), at 37°C); 2.2 mM-1 s-1 for CMP-N-acetyl-beta-neuraminate (mutant enzyme M144H, using 4-methylumbelliferyl beta-Lewis x as cosubstrate, in Tris-HCl buffer (200 mM, pH 8.5), at 37°C); 5.5 mM-1 s-1 for CMP-N-acetyl-beta-neuraminate (mutant enzyme M144H, in Tris-HCl buffer (200 mM, pH 8.5), at 37°C); 6.1 mM-1 s-1 for CMP-N-acetyl-beta-neuraminate (mutant enzyme M144D, using 4-methylumbelliferyl beta-lactoside as cosubstrate, in Tris-HCl buffer (200 mM, pH 8.5), at 37°C); 18 mM-1 s-1 for CMP-N-acetyl-beta-neuraminate (wild type enzyme, in Tris-HCl buffer (200 mM, pH 8.5), at 37°C); 27 mM-1 s-1 for 4-methylumbelliferyl beta-lactoside (mutant enzyme M144H, in Tris-HCl buffer (200 mM, pH 8.5), at 37°C); 27 mM-1 s-1 for CMP-N-acetyl-beta-neuraminate (mutant enzyme M144H, using 4-methylumbelliferyl beta-lactoside as cosubstrate, in Tris-HCl buffer (200 mM, pH 8.5), at 37°C); 34 mM-1 s-1 for 4-methylumbelliferyl beta-lactoside (wild type enzyme, in Tris-HCl buffer (200 mM, pH 8.5), at 37°C); 73 mM-1 s-1 for CMP-N-acetyl-beta-neuraminate (wild type enzyme, using 4-methylumbelliferyl beta-lactoside as cosubstrate, in Tris-HCl buffer (200 mM, pH 8.5), at 37°C)
Variants: D141A (the mutation results in 1000fold decrease in the efficiency of alpha2-3-sialyltransferase activity); E271F/R313Y (the mutant does not efficiently sialylate fucose-containing oligosaccharides such as Lex); H311A (the mutation results in 16fold decrease in the efficiency of alpha2-3-sialyltransferase activity); M144D (the mutant shows 20000fold decreased donor hydrolysis activity without significantly affecting its alpha2-3-sialylation activity when a poor fucose-containing acceptor substrate is used); M144H (the mutation results in 3fold decrease in the efficiency of alpha2-3-sialyltransferase activity)
Names used: PmST1

Basu, S.K.; Whisler, R.L.; Yates, A.J. Effects of lectin activation on sialyltransferase activities in human lymphocytes (1986), Biochemistry, 25, 2577-2581 .
Organisms: Homo sapiens
Substrates and products: CMP-N-acetyl-beta-neuraminate + beta-D-Gal-(1->4)-beta-D-Glc-(1<->1)-ceramide -> CMP + alpha-Neu5Ac-(2->3)-beta-D-Gal-(1->4)-beta-D-Glc-(1<->1)-ceramide (i.e. lactosylceramide)
Metals and ions: Mg2+
Localisation: Golgi membrane
Source tissue: lymphocyte (from peripheral blood mononuclear cells, enzyme level stimulated by phytohemagglutinin)

Chandrasekaran, E.V.; Xue, J.; Xia, J.; Chawda, R.; Piskorz, C.; Locke, R.D.; Neelamegham, S.; Matta, K.L. Analysis of the specificity of sialyltransferases toward mucin core 2, globo, and related structures. Identification of the sialylation sequence and the effects of sulfate, fucose, methyl, and fluoro substituents of the carbohydrate chain in the biosynthesis of selectin and siglec ligands, and novel sialylation by cloned alpha2,3(O)sialyltransferase (2005), Biochemistry, 44, 15619-15635 .
Organisms: Rattus norvegicus
Substrates and products: CMP-N-acetyl-beta-neuraminate + allyl beta-D-Gal-(1->4)-beta-D-GlcNAc -> CMP + allyl alpha-Neu5Ac-(2->3)-beta-D-Gal-(1->4)-beta-D-GlcNAc (alpha2,3(N) sialyltransferase. 4.7.2% of the activity compared to benzyl beta-D-(3-O-Me)Gal-(1->4)-beta-D-GlcNAc-(1->6)-[beta-D-Gal-(1->3)]-alpha-D-GalNAc, alpha2,3(O) sialyltransferase); CMP-N-acetyl-beta-neuraminate + benzyl beta-D-(3-F)Gal-(1->4)-beta-D-GlcNAc-(1->6)-[beta-D-Gal-(1->3)]-alpha-D-GalNAc -> CMP + benzyl alpha-Neu5Ac-(2->3)-beta-D-(3-F)Gal-(1->4)-beta-D-GlcNAc-(1->6)-[beta-D-Gal-(1->3)]-alpha-D-GalNAc (7.2% of the activity compared to mucin core 2-based compound benzyl beta-D-Gal-(1->4)-beta-D-GlcNAc-(1->6)-beta-D-(3-O-Me)Gal-(1->3)-alpha-D-GalNAc, alpha2,3(N) sialyltransferase. 102.9% of the activity compared to mucin core 2-based compound benzyl beta-D-(3-O-Me)Gal-(1->4)-beta-D-GlcNAc-(1->6)-[beta-D-Gal-(1->3)]-alpha-D-GalNAc, alpha2,3(O) sialyltransferase); CMP-N-acetyl-beta-neuraminate + benzyl beta-D-(3-O-Me)Gal-(1->4)-beta-D-GlcNAc-(1->6)-[beta-D-Gal-(1->3)]-alpha-D-GalNAc -> CMP + benzyl alpha-Neu5Ac-(2->3)-beta-D-(3-O-Me)Gal-(1->4)-beta-D-GlcNAc-(1->6)-[beta-D-Gal-(1->3)]-alpha-D-GalNAc (4.5% of the activity compared to mucin core 2-based compound benzyl beta-D-Gal-(1->4)-beta-D-GlcNAc-(1->6)-beta-D-(3-O-Me)Gal-(1->3)-alpha-D-GalNAc, alpha2,3(N) sialyltransferase); CMP-N-acetyl-beta-neuraminate + benzyl beta-D-(3-O-Me)Gal-(1->4)-beta-D-GlcNAc-(1->6)-[beta-D-Gal-(1->3)]-alpha-D-GalNAc -> CMP + benzyl alpha-Neu5Ac-(2->3)-beta-D-(3-O-Me)Gal-(1->4)-beta-D-GlcNAc-(1->6)-[beta-D-Gal-(1->3)]-alpha-D-GalNAc (alpha2,3(O) sialyltransferase. 50.8% of the activity compared to ally beta-D-Gal-(1->4)-beta-D-GlcNAc, alpha2,3(N) sialyltransferase); CMP-N-acetyl-beta-neuraminate + benzyl beta-D-(4-O-Me)Gal-(1->4)-beta-D-GlcNAc-(1->6)-[beta-D-Gal-(1->3)]-alpha-D-GalNAc -> CMP + benzyl alpha-Neu5Ac-(2->3)-beta-D-(4-O-Me)Gal-(1->4)-beta-D-GlcNAc-(1->6)-[beta-D-Gal-(1->3)]-alpha-D-GalNAc (99.8% of the activity compared to mucin core 2-based compound benzyl beta-D-Gal-(1->4)-beta-D-GlcNAc-(1->6)-beta-D-(3-O-Me)Gal-(1->3)-alpha-D-GalNAc, alpha2,3(N) sialyltransferase. 103% of the activity compared to mucin core 2-based compound benzyl beta-D-(3-O-Me)Gal-(1->4)-beta-D-GlcNAc-(1->6)-[beta-D-Gal-(1->3)]-alpha-D-GalNAc, alpha2,3(O) sialyltransferase); CMP-N-acetyl-beta-neuraminate + benzyl beta-D-Gal-(1->4)-beta-D-GlcNAc-(1->6)-[beta-D-(3-F)Gal-(1->3)]-alpha-D-GalNAc -> CMP + benzyl alpha-Neu5Ac-(2->3)-beta-D-Gal-(1->4)-beta-D-GlcNAc-(1->6)-[beta-D-(3-F)Gal-(1->3)]-alpha-D-GalNAc (96.9% of the activity compared to mucin core 2-based compound benzyl beta-D-Gal-(1->4)-beta-D-GlcNAc-(1->6)-beta-D-(3-O-Me)Gal-(1->3)-alpha-D-GalNAc, alpha2,3(N) sialyltransferase. 77.2% of the activity compared to mucin core 2-based compound benzyl beta-D-(3-O-Me)Gal-(1->4)-beta-D-GlcNAc-(1->6)-[beta-D-Gal-(1->3)]-alpha-D-GalNAc, alpha2,3(O) sialyltransferase); CMP-N-acetyl-beta-neuraminate + benzyl beta-D-Gal-(1->4)-beta-D-GlcNAc-(1->6)-[beta-D-(3-O-Me)Gal-(1->3)]-alpha-D-GalNAc -> CMP + benzyl alpha-Neu5Ac-(2->3)-beta-D-Gal-(1->4)-beta-D-GlcNAc-(1->6)-[beta-D-(3-O-Me)Gal-(1->3)]-alpha-D-GalNAc (49.6% of the activity compared to mucin core 2-based compound benzyl beta-D-(3-O-Me)Gal-(1->4)-beta-D-GlcNAc-(1->6)-[beta-D-Gal-(1->3)]-alpha-D-GalNAc, alpha2,3(N) sialyltransferase); CMP-N-acetyl-beta-neuraminate + benzyl beta-D-Gal-(1->4)-beta-D-GlcNAc-(1->6)-[beta-D-(3-O-Me)Gal-(1->3)]-alpha-D-GalNAc -> CMP + benzyl alpha-Neu5Ac-(2->3)-beta-D-Gal-(1->4)-beta-D-GlcNAc-(1->6)-[beta-D-(3-O-Me)Gal-(1->3)]-alpha-D-GalNAc (95.3% of the activity compared to ally beta-D-Gal-(1->4)-beta-D-GlcNAc, alpha2,3(N) sialyltransferase. 49.6% of the activity compared to benzyl beta-D-(3-O-Me)Gal-(1->4)-beta-D-GlcNAc-(1->6)-[beta-D-Gal-(1->3)]-alpha-D-GalNAc, alpha2,3(O) sialyltransferase); CMP-N-acetyl-beta-neuraminate + benzyl beta-D-Gal-(1->4)-beta-D-GlcNAc-(1->6)-[beta-D-(4-O-Me)Gal-(1->3)]-alpha-D-GalNAc -> CMP + benzyl alpha-Neu5Ac-(2->3)-beta-D-Gal-(1->4)-beta-D-GlcNAc-(1->6)-[beta-D-(4-O-Me)Gal-(1->3)]-alpha-D-GalNAc (100.6% of the activity compared to mucin core 2-based compound benzyl beta-D-Gal-(1->4)-beta-D-GlcNAc-(1->6)-beta-D-(3-O-Me)Gal-(1->3)-alpha-D-GalNAc, alpha2,3(N) sialyltransferase. 101.3% of the activity compared to mucin core 2-based compound benzyl beta-D-(3-O-Me)Gal-(1->4)-beta-D-GlcNAc-(1->6)-[beta-D-Gal-(1->3)]-alpha-D-GalNAc, alpha2,3(O) sialyltransferase)
Substrates and products: CMP-N-acetyl-beta-neuraminate + benzyl beta-D-Gal-(1->4)-beta-D-GlcNAc-(1->6)-[beta-D-Gal-(1->3)]-alpha-GalNAc -> CMP + benzyl alpha-Neu5Ac-(2->3)-beta-D-Gal-(1->4)-beta-D-GlcNAc-(1->6)-[beta-D-Gal-(1->3)]-alpha-GalNAc (101% of the activity compared to ally beta-D-Gal-(1->4)-beta-D-GlcNAc, alpha2,3(N) sialyltransferase. 94.4% of the activity compared to benzyl beta-D-(3-O-Me)Gal-(1->4)-beta-D-GlcNAc-(1->6)-[beta-D-Gal-(1->3)]-alpha-D-GalNAc, alpha2,3(O) sialyltransferase); CMP-N-acetyl-beta-neuraminate + benzyl beta-D-Gal-(1->4)-[alpha-D-Fuc-(1->3)]-beta-D-GlcNAc-(1->6)-[alpha-NeuAc-(2->3)-beta-D-Gal-(1->3)]-alpha-D-GalNAc -> CMP + benzyl alpha-Neu5Ac-(2->3)-beta-D-Gal-(1->4)-[alpha-D-Fuc-(1->3)]-beta-D-GlcNAc-(1->6)-[alpha-NeuAc-(2->3)-beta-D-Gal-(1->3)]-alpha-D-GalNAc (27.1% of the activity compared to ally beta-D-Gal-(1->4)-beta-D-GlcNAc, alpha2,3(N) sialyltransferase); CMP-N-acetyl-beta-neuraminate + beta-D-(2-O-Me)Gal-(1->4)-beta-D-GlcNAc -> CMP + alpha-Neu5Ac-(2->3)-beta-D-(2-O-Me)Gal-(1->4)-beta-D-GlcNAc (60% of the activity compared to ally beta-D-Gal-(1->4)-beta-D-GlcNAc, alpha2,3(N) sialyltransferase. 0.2% of the activity compared to benzyl beta-D-(3-O-Me)Gal-(1->4)-beta-D-GlcNAc-(1->6)-[beta-D-Gal-(1->3)]-alpha-D-GalNAc, alpha2,3(O) sialyltransferase); CMP-N-acetyl-beta-neuraminate + methyl beta-D-Gal-(1->4)-beta-D-(6-O-sulfo)GlcNAc-(1->6)-[alphaNeu5Ac-(2->3)-beta-D-Gal-(1->3)]-alpha-GalNAc -> CMP + methyl alpha-Neu5Ac-(2->3)-beta-D-Gal-(1->4)-beta-D-(6-O-sulfo)GlcNAc-(1->6)-[alphaNeu5Ac-(2->3)-beta-D-Gal-(1->3)]-alpha-GalNAc (50.8% of the activity compared to ally beta-D-Gal-(1->4)-beta-D-GlcNAc, alpha2,3(N) sialyltransferase); CMP-N-acetyl-beta-neuraminate + methyl beta-D-Gal-(1->4)-beta-D-(6-O-sulfo)GlcNAc-(1->6)-[beta-D-Gal-(1->3)]-alpha-D-GalNAc -> CMP + methyl alpha-Neu5Ac-(2->3)-beta-D-Gal-(1->4)-beta-D-(6-O-sulfo)GlcNAc-(1->6)-[beta-D-Gal-(1->3)]-alpha-D-GalNAc (28.1% of the activity compared to ally beta-D-Gal-(1->4)-beta-D-GlcNAc, alpha2,3(N) sialyltransferase); CMP-N-acetyl-beta-neuraminate + methyl beta-D-Gal-(1->4)-[alpha-D-Fuc-(1->3)]-beta-D-GlcNAc-(1->6)-[beta-D-Gal-(1->3)]-alpha-D-GalNAc -> CMP + methyl alpha-Neu5Ac-(2->3)-beta-D-Gal-(1->4)-[alpha-D-Fuc-(1->3)]-beta-D-GlcNAc-(1->6)-[beta-D-Gal-(1->3)]-alpha-D-GalNAc (19% of the activity compared to ally beta-D-Gal-(1->4)-beta-D-GlcNAc, alpha2,3(N) sialyltransferase. 133.4% of the activity compared to benzyl beta-D-(3-O-Me)Gal-(1->4)-beta-D-GlcNAc-(1->6)-[beta-D-Gal-(1->3)]-alpha-D-GalNAc, alpha2,3(O) sialyltransferase)
Source tissue: commercial preparation
pH optimum: 6 (assay at)
Temperature optimum: 37 °C (assay at)
Storage: -20°C, 3 months, retains full activity
Names used: alpha2,3(N) sialyltransferase; alpha2,3(N)ST; alpha2,3(O) sialyltransferase; alpha2,3(O)ST

Bauvois, B.; Montreuil, J.; Verbert, A. Characterization of a sialyl alpha 2-3 transferase and a sialyl alpha 2-6 transferase from human platelets occurring in the sialylation of the N-glycosylproteins (1984), Biochim. Biophys. Acta, 788, 234-240 .
Organisms: Homo sapiens
Substrates and products: CMP-N-acetylneuraminate + beta-D-Gal-(1->4)-beta-D-GalNAc-R -> CMP + alpha-Neu5Ac-(2->3)-beta-D-Gal-(1->4)-beta-D-GalNAc-R (type II disaccharides are preferred substrates)
Source tissue: blood platelet
Storage: 4°C, partially purified enzyme preparation in 20% (v/v) glycerol, at least 1 week

Ogata, M.; Murata, T.; Murakami, K.; Suzuki, T.; Hidari, K.I.; Suzuki, Y.; Usui, T. Chemoenzymatic synthesis of artificial glycopolypeptides containing multivalent sialyloligosaccharides with a gamma-polyglutamic acid backbone and their effect on inhibition of infection by influenza viruses (2007), Bioorg. Med. Chem., 15, 1383-1393 .
Organisms: Rattus norvegicus
Substrates and products: CMP-N-acetylneuraminate + beta-D-Gal-(1->4)-beta-D-Glc-R -> CMP + alpha-Neu5Ac-(2->3)-beta-D-Gal-(1->4)-beta-D-Glc-R (artificial glycopolypeptides carrying beta-D-Gal-(1->4)-beta-D-GlcNAc and beta-D-Gal-(1->4)-beta-D-Glc are further converted to alpha-Neu5Ac-(2->3)-beta-D-Gal-(1->4)-beta-D-GlcNAc and alpha-Neu5Ac-(2->3)-beta-D-Gal-(1->4)-beta-D-Glc sialyloligosaccharides); CMP-N-acetylneuraminate + beta-D-Gal-(1->4)-beta-D-GlcNAc-R -> CMP + alpha-Neu5Ac-(2->3)-beta-D-Gal-(1->4)-beta-D-GlcNAc-R (artificial glycopolypeptides carrying beta-D-Gal-(1->4)-beta-D-GlcNAc and beta-D-Gal-(1->4)-beta-D-Glc are further converted to alpha-Neu5Ac-(2->3)-beta-D-Gal-(1->4)-beta-D-GlcNAc and alpha-Neu5Ac-(2->3)-beta-D-Gal-(1->4)-beta-D-Glc sialyloligosaccharides)
Source tissue: commercial preparation (recombinant enzyme expressed in Spodoptera frugiperda cells)
Application: synthesis (the enzyme is useful for chemoenzymatic synthesis of artificial glycopolypeptides containing multivalent sialyloligosaccharides with a gamma-polyglutamic acid backbone. These sialyloligosaccharides are effective in inhibition of infections of cells by influenza viruses, which bind preferentially to alpha2,3-linked Neu5Ac)

Zeng, X.; Sun, Y.; Uzawa, H. Efficient enzymatic synthesis of 4-methylumbelliferyl N-acetyllactosaminide and 4-methylumbelliferyl sialyl N-acetyllactosaminides employing beta-D-galactosidase and sialyltransferases (2005), Biotechnol. Lett., 27, 1461-1465 .
Organisms: Rattus norvegicus
Substrates and products: CMP-N-acetyl-beta-neuraminate + 4-methylumbelliferyl beta-D-Gal-(1->4)-beta-D-GlcNAc -> CMP + 4-methylumbelliferyl alpha-Neu5Ac-(2->3)-beta-D-Gal-(1->4)-beta-D-GlcNAc
Source tissue: liver
Application: synthesis (enzymatic synthesis of 4-methylumbelliferyl derivatives of N-acetyllactosaminide and sialyl N-acetyllactosaminides from 4-methylumbelliferyl N-acetyl-beta-D-glucosaminide by beta-galactosidase and sialyltransferase. The fluorescent synthesized compounds are useful for the assay of neuraminidase, sialyltransferase, and fucosyltransferase)

Yang, W.H.; Nussbaum, C.; Grewal, P.K.; Marth, J.D.; Sperandio, M. Coordinated roles of ST3Gal-VI and ST3Gal-IV sialyltransferases in the synthesis of selectin ligands (2012), Blood, 120, 1015-1026 .
Organisms: Mus musculus
Protein: St3gal4 (Q91Y74)
Substrates and products: CMP-N-acetylneuraminate + beta-D-Gal-(1->4)-beta-D-GlcNAc-R -> CMP + alpha-Neu5Ac-(2->3)-beta-D-Gal-(1->4)-beta-D-GlcNAc-R (the alpha-2,3-sialyltransferase ST3Gal-IV can sialylate the type II glycan chains (beta-D-Gal-(1->4)-beta-D-GlcNAc) that are part of the glycan linkages of sialyl Lewis X)
Function: malfunction (absence of both alpha-2,3-sialyltransferase ST3Gal-VI and alpha-2,3-sialyltransferase ST3Gal-IV results in total loss of E-selectin ligands but incomplete loss of P-selectin ligands. Loss of ST3Gal-VI and ST3Gal-IV leads to reduced cellularity of secondary lymphatic tissue); metabolism (alpha-2,3-sialyltransferase ST3Gal-VI and alpha-2,3-sialyltransferase ST3Gal-IV participate in leukocyte sialylation. ST3Gal-IV and -VI contribute to leukocyte rolling during inflammation. ST3Gal-IV and ST3Gal-VI have a critical role in neutrophil, but not in monocyte, recruitment during inflammation. ST3Gal-VI and ST3Gal-IV have a critical role in L-selectin ligand synthesis in high endothelial venules. ST3Gal-VI and ST3Gal-IV regulate lymphocyte homing to lymph nodes and Peyer patches in vivo. Coordinated participation of both alpha-2,3-sialyltransferase ST3Gal-VI and alpha-2,3-sialyltransferase ST3Gal-IV in the synthesis of functional selectin ligands)
Localisation: Golgi apparatus
Source tissue: colon; lung; salivary gland; small intestine
Names used: ST3Gal-IV

Oehrlein, R.; Hindsgaul, O.; Palcic, M.M. Use of the core-2-N-acetylglucosaminyltransferase in the chemical-enzymic synthesis of a sialyl-LeX-containing hexasaccharide found on O-linked glycoproteins (1993), Carbohydr. Res., 244, 149-159 .
Organisms: Rattus norvegicus
Substrates and products: CMP-N-acetyl-beta-neuraminate + beta-D-Gal-(1->4)-beta-D-GlcNAc-(1->6)-[beta-D-Gal-(1->3)]-alpha-D-GalNAc-R -> CMP + alpha-Neu5Ac-(2->3)-beta-D-Gal-(1->4)-beta-D-GlcNAc-(1->6)-[beta-D-Gal-(1->3)]-alpha-D-GalNAc-R; CMP-N-acetyl-beta-neuraminate + beta-D-Gal-(1->4)-N-GlcNAc-R -> CMP + alpha-Neu5Ac-(2->3)-beta-D-Gal-(1->4)-N-GlcNAc-R
Application: synthesis (chemical-enzymatic synthesis of sialyl-Lewis x-containing hexasaccharides found on O-linked glycoproteins, process involves several enzymes of the pathway)

Nemansky, M.; Schiphorst, W.E.C.M.; Koeleman, C.A.M.; Van den Eijnden, D.H. Human liver and human placenta both contain CMP-NeuAc Gal beta 1->4GlcNAc-R alpha 2->3- as well as alpha 2->6-sialyltransferase activity (1992), FEBS Lett., 312, 31-36 .
Organisms: Homo sapiens
Substrates and products: CMP-N-acetyl-beta-neuraminate + beta-D-Gal-(1->4)-beta-D-GlcNAc-(1->2)-alpha-D-Man-(1->6)-beta-D-Man-(1->4)-beta-D-GlcNAc -> CMP + alpha-Neu5Ac-(2->3)-beta-D-Gal-(1->4)-beta-D-GlcNAc-(1->2)-alpha-D-Man-(1->6)-beta-D-Man-(1->4)-beta-D-GlcNAc
Source tissue: liver; placenta
Temperature optimum: 37 °C (assay at)
Names used: Galbeta1->4GlcNAc-R alpha2->3-sialyltransferase

Sujino, K.; Jackson, R.J.; Chan, N.W.C.; Tsuji, S.; Palcic, M.M. A novel viral alpha2,3-sialyltransferase (v-ST3Gal I) transfer of sialic acid to fucosylated acceptors (2000), Glycobiology, 10, 313-320 .
Organisms: myxoma virus
Protein: MST3N (Q9YJT3)
Substrates and products: CMP-N-acetyl-beta-neuraminate + 8-methoxy-8-oxooctyl beta-D-Gal-(1->4)-beta-D-GlcNAc -> CMP + 8-methoxy-8-oxooctyl alpha-Neu5Ac-(2->3)-beta-D-Gal-(1->4)-beta-D-GlcNAc; CMP-N-acetylneuraminate + beta-D-Gal-(1->4)-beta-D-GalNAc-R -> CMP + alpha-Neu5Ac-(2->3)-beta-D-Gal-(1->4)-beta-D-GalNAc-R (type II disaccharides are preferred substrates); CMP-N-acetylneuraminate + beta-D-Gal-(1->4)-beta-D-GlcNAc -> CMP + alpha-Neu5Ac-(2->3)-beta-D-Gal-(1->4)-beta-D-GlcNAc (i.e. N-acetyllactosamine); CMP-N-acetylneuraminate + beta-D-Gal-(1->4)-beta-D-GlcNAc-R -> CMP + alpha-Neu5Ac-(2->3)-beta-D-Gal-(1->4)-beta-D-GlcNAc-R (broad substrate specificity, the viral enzyme utilizes disaccharides type I-III and also fucosylated Lewis a and Lewis x)
KM: 0.11 mM for 8-methoxy-8-oxooctyl beta-D-Gal-(1->4)-beta-D-GlcNAc (pH and temperature not specified in the publication)

Schur, M.J.; Lameignere, E.; Strynadka, N.C.; Wakarchuk, W.W. Characterization of alpha2,3- and alpha2,6-sialyltransferases from Helicobacter acinonychis (2012), Glycobiology, 22, 997-1006 .
Organisms: Helicobacter acinonychis
Protein: cst (Q17WF9)
Substrates and products: CMP-N-acetylneuraminate + beta-D-Gal-(1->3)-beta-D-GlcNAc -> CMP + alpha-Neu5Ac-(2->3)-beta-D-Gal-(1->3)-beta-D-GlcNAc (about 25% of the activity with beta-D-Gal-(1->4)-beta-D-GlcNAc); CMP-N-acetylneuraminate + beta-D-Gal-(1->4)-beta-D-Glc -> CMP + alpha-Neu5Ac-(2->3)-beta-D-Gal-(1->4)-beta-D-Glc (about 10% of the activity with beta-D-Gal-(1->4)-beta-D-GlcNAc); CMP-N-acetylneuraminate + beta-D-Gal-(1->4)-beta-D-GlcNAc -> CMP + alpha-Neu5Ac-(2->3)-beta-D-Gal-(1->4)-beta-D-GlcNAc
Names used: HAC1267

Kono, M.; Ohyama, Y.; Lee, Y.C.; Hamamoto, T.; Kojima, N.; Tsuji, S. Mouse beta-galactoside alpha2,3-sialyltransferases comparison of in vitro substrate specificities and tissue specific expression (1997), Glycobiology, 7, 469-479 .
Organisms: Mus musculus
Protein: St3gal3 (P97325), St3gal4 (Q91Y74)
Substrates and products: CMP-N-acetyl-beta-neuraminate + beta-D-Gal-(1->3)-beta-D-GlcNAc -> CMP + alpha-Neu5Ac-(2->3)-beta-D-Gal-(1->3)-beta-D-GlcNAc (relative Vmax for ST3Gal IV is 2:5:1 for beta-D-Gal-(1->3)-beta-D-GlcNAc, beta-D-Gal-(1->4)-beta-D-GlcNAc and beta-D-Gal-(1->3)-beta-D-GalNAc, respectively); CMP-N-acetyl-beta-neuraminate + beta-D-Gal-(1->4)-beta-D-GlcNAc -> CMP + alpha-Neu5Ac-(2->3)-beta-D-Gal-(1->4)-beta-D-GlcNAc (relative Vmax for ST3Gal IV is 2:5:1 for beta-D-Gal-(1->3)-beta-D-GlcNAc, beta-D-Gal-(1->4)-beta-D-GlcNAc and beta-D-Gal-(1->3)-beta-D-GalNAc, respectively); CMP-N-acetyl-beta-neuraminate + beta-D-Gal-(1->4)-beta-D-GlcNAc -> CMP + alpha-Neu5Ac-(2->3)-beta-D-Gal-(1->4)-beta-D-GlcNAc (relative Vmax for ST3Gal III is 4:2:1 for beta-D-Gal-(1->3)-beta-D-GlcNAc, beta-D-Gal-(1->4)-beta-D-GlcNAc and beta-D-Gal-(1->3)-beta-D-GalNAc as substrate, respectively)
KM: 0.22 mM for beta-D-Gal-(1->4)-beta-D-GlcNAc (pH 6.4, 37°C); 0.75 mM for beta-D-Gal-(1->3)-beta-D-GlcNAc (pH 6.4, 37°C); 3 mM for beta-D-Gal-(1->4)-beta-D-GlcNAc (pH 6.4, 37°C)
Source tissue: brain; colon; heart; kidney; liver; spleen; testis (weak expression); thymus; thymus (weak expression)
pH optimum: 6.4
Cloning: expressed in COS-7 cells as a recombinant enzyme fused with protein A
Names used: ST3Gal III; ST3Gal IV

Peracaula, R.; Tabares, G.; Lopez-Ferrer, A.; Brossmer, R.; de Bolos, C.; de Llorens, R. Role of sialyltransferases involved in the biosynthesis of Lewis antigens in human pancreatic tumour cells (2005), Glycoconj. J., 22, 135-144 .
Organisms: Homo sapiens
Protein: ST3GAL4 (Q11206)
Substrates and products: CMP-N-acetyl-beta-neuraminate + beta-D-Gal-(1->4)-beta-D-GlcNAc-[protein] -> CMP + alpha-Neu5Ac-(2->3)-beta-D-Gal-(1->4)-beta-D-GlcNAc-[protein]
Function: metabolism (involvement in the formation of the sialyl-Lewis antigens)
Source tissue: adenocarcinoma cell (Capan-1 cell, Panc-1 cell, MDAPanc-3 cell, Capan-1 cell. The level of the ST3Gal III transcripts can not be associated with the degree of differentiation of the tumours from which the cell lines are derived); CAPAN-1 cell; MDA-Panc-3 cell; PANC-1 cell; pancreas (normal pancreas has around 40% less quantity of ST3Gal IV transcript compared to the positive tumour cell lines. The level of the ST3Gal III transcripts can not be associated with the degree of differentiation of the tumours from which the cell lines are derived)
Names used: ST3Gal IV

Nemansky, M.; Van den Eijnden, D.H. Enzymic characterization of CMP-NeuAc Gal-beta-1,4GlcNAc-R alpha(2,3)-sialyltransferase from human placenta (1993), Glycoconjugate J., 10, 99-108 .
Organisms: Homo sapiens
Substrates and products: CMP-N-acetyl-beta-neuraminate + beta-D-Gal-(1->4)-beta-D-GlcNAc-R -> CMP + alpha-Neu5Ac-(2->3)-beta-D-Gal-(1->4)-beta-D-GlcNAc-R (the enzyme prefers type 2 chain (Gal beta 1-4GlcNAc) over type 1 chain (Gal beta 1-3GlcNAc) acceptors. Oligosaccharides and glycopeptides are better acceptor substrates than glycoproteins. Of the branched oligosaccharides, those with a bisected N-acetylglucosamine (GlcNAc) structure appear to be poorer substrates, while triantennary structures containing a beta-D-Gal-(1->4)-beta-D-GlcNAc-(1->4)-alpha-Man-(1->3)-beta-D-Man branch are preferred)
Source tissue: placenta
Names used: CMP-NeuAc:Gal beta 1-4GlcNAc-R alpha(2-3)-sialyltransferase

Kondadi, P.K.; Rossi, M.; Twelkmeyer, B.; Schur, M.J.; Li, J.; Schott, T.; Paulin, L.; Auvinen, P.; Haenninen, M.L.; Schweda, E.K.; Wakarchuk, W. Identification and characterization of a lipopolysaccharide alpha,2,3-sialyltransferase from the human pathogen Helicobacter bizzozeronii (2012), J. Bacteriol., 194, 2540-2550 .
Organisms: Helicobacter bizzozeronii
Substrates and products: CMP-N-acetyl-beta-neuraminate + beta-D-Gal-(1->4)-beta-D-GlcNAc -> CMP + alpha-NeuAc-(2->3)-beta-D-Gal-(1->4)-beta-D-GlcNAc (i.e. N-acetyllactosamine. Sialyltransferase Hb-ST2 shows monofunctional alpha2,3-sialyltransferase activity with a strong preference for N-acetyllactosamine over lactose and very low levels of activity on 3-linked Gal. No 2,8-sialyltransferase activity); CMP-N-acetyl-beta-neuraminate + FCHASE beta-D-Gal-(1->4)-beta-D-GlcNAc -> CMP + FCHASE alpha-Neu5Ac-(2->3)-beta-D-Gal-(1->4)-beta-D-GlcNAc
KM: 0.1085 mM for FCHASE beta-D-Gal-(1->4)-beta-D-GlcNAc (pH and temperature not specified in the publication); 0.1255 mM for CMP-N-acetyl-beta-neuraminate (pH and temperature not specified in the publication)
Subunits: x * 80000, fusion protein, SDS-PAGE
Molecular weight: 80000 Da (x * 80000, fusion protein, SDS-PAGE)
Storage: -70°C, purified enzyme, over 50 days, isoform ST2 remains stable
Cloning: expressed in Escherichia coli AD202 cells
Names used: GT-42 sialyltransferase; Hb-ST2

Takakura, Y.; Tsukamoto, H.; Yamamoto, T. Molecular cloning, expression and properties of an alpha/beta-galactoside alpha2,3-sialyltransferase from Vibrio sp. JT-FAJ-16 (2007), J. Biochem., 142, 403-412 .
Organisms: Vibrio sp. JT-FAJ-16
Protein: 2,3st (A8R0Y0)
Substrates and products: CMP-N-acetyl-beta-neuraminate + beta-D-Gal-(1->4)-beta-D-Glc -> CMP + alpha-Neu5Ac-(2->3)-beta-D-Gal-(1->4)-beta-D-Glc; CMP-N-acetyl-beta-neuraminate + beta-D-Gal-(1->4)-beta-D-GlcNAc -> CMP + alpha-Neu5Ac-(2->3)-beta-D-Gal-(1->4)-beta-D-GlcNAc (127% of the activity with beta-D-Gal-(1->4)-beta-D-Glc, recombinant enzyme); CMP-N-acetyl-beta-neuraminate + beta-D-N-acetylgalactosamine -> CMP + alpha-Neu5Ac-(2->3)-beta-D-GalNAc (58% of the activity with beta-D-Gal-(1->4)-beta-D-Glc, recombinant enzyme); CMP-N-acetyl-beta-neuraminate + beta-D-N-acetylglucosamine -> CMP + alpha-Neu5Ac-(2->3)-beta-D-GlcNAc (55% of the activity with beta-D-Gal-(1->4)-beta-D-Glc, recombinant enzyme); CMP-N-acetyl-beta-neuraminate + methyl beta-D-Gal-(1->3)-beta-D-GlcNAc -> CMP + methyl alpha-Neu5Ac-(2->3)-beta-D-Gal-(1->4)-beta-D-GlcNAc (124% of the activity with beta-D-Gal-(1->4)-beta-D-Glc, recombinant enzyme); CMP-N-acetyl-beta-neuraminate + methyl beta-D-galactopyranoside -> CMP + methyl alpha-Neu5Ac-(2->3)-beta-D-galactopyranoside (114% of the activity with beta-D-Gal-(1->4)-beta-D-Glc, recombinant enzyme); CMP-N-acetyl-beta-neuraminate + methyl beta-D-glucopyranoside -> CMP + methyl alpha-Neu5Ac-(2->3)-beta-D-glucopyranoside (52% of the activity with beta-D-Gal-(1->4)-beta-D-Glc, recombinant enzyme); CMP-N-acetyl-beta-neuraminate + methyl beta-D-mannopyranoside -> CMP + methyl alpha-Neu5Ac-(2->3)-beta-D-Man (57% of the activity with beta-D-Gal-(1->4)-beta-D-Glc, recombinant enzyme)
Metals and ions: NaCl (in presence of 500-700 mM NaCl 2fold increase in activity)
Subunits: x * 43921, MALDI-TOF of truncated enzyme with N-terminal Lys2 to Cys22 deletion
Molecular weight: 43921 Da (MALDI-TOF of truncated enzyme with N-terminal Lys2 to Cys22 deletion)
pH optimum: 5.5
pH range: 5-9 (pH 5: about 40% of maximal activity, pH 9: about 60% of maximal actzivity)
Temperature optimum: 20 °C
Temperature range: 10-30 °C (10°C: 65% of maximal activity, 30°C: 80% of maximal activity)
Cloning: expression in Escherichia coli, N-terminally truncated form
Purification: recombinant truncated enzyme